Pathway figure: Evolutionary and functional relationships between plant and microbial C1  metabolism in terrestrial ecosystems
Paper: Evolutionary and functional relationships between plant and microbial C1
 metabolism in terrestrial ecosystems. Kolby J. Jardine, et al. New Phytol. 2025 Aug 07;248(3). PMC12489301, F3
Possible Homo sapiens genes, matched automatically to the figure's text: MTHFR, HPR, RPE, TKT

Caption: Simplified graphical representation of: (a) the photosynthetic C1 pathway including 5,10‐methylene‐THF production from serine conversion to glycine and the oxidative C1 pathway via the formaldehyde–THF reaction in the chloroplast, as well as cytosolic methionine synthesis and the downstream S‐methylmethionine (SMM) cycle involved in phloem loading and methyl group transport to sink tissues; and (b) photorespiration, including 5,10‐methylene‐THF production from glycine decarboxylation and the oxidative C1 pathway via the formaldehyde–THF reaction. Also shown are three common microbial pathways for C1 compound assimilation: (c) the serine cycle, (d) acetogenesis, and (e) the ribulose monophosphate (RuMP) cycle. Key enzymes involved in C1 metabolism are highlighted by functional category: oxidative C1 pathway enzymes (orange), THF‐dependent enzymes (light blue), and non‐THF‐dependent enzymes shared between photorespiration and the microbial serine cycle (pink). Enzymes marked with an asterisk denote those for which protein sequences were used in the phylogenetic analysis across plants, algae, cyanobacteria, and methylotrophic bacteria (see Fig. 4)
